Organism: Arabidopsis thaliana
Source: PlantGSEA

Genes (23):
ABA1 AT1G03200 AT1G25390 AT1G77220 AT1G79870 AT3G28780 AT3G32940 AT3G47070 AT4G02110 AT4G11175 AT4G32440 AT4G38940 AT5G48570 BUG22 CA1 EDS5 IBR3 MAKR4 PAD1 RCI2B SGR4 UBC4 VTC2

Gene list: CARTIEAUX_RHIZOBACTERIA-TREATED/AXENIC_DN
Downregulated genes that are differentially expressed in rhizobacteria-treated versus axenic plants (Table1 PubmedID:14535883)
Collection: Literature
